Curated chemical-gene interactions, Comparative Toxicogenomics Database
Organism: organism not stated

The compound results in decreased activity of protein:
- CYP2C8 (PMID 16670899)
- CYSLTR1 (PMID 10471986)

Interactions in context:
- the compound inhibits the reaction [TNF protein results in increased expression of CXCL8 mRNA] (PMID 18325031)
- the compound inhibits the reaction [TNF protein results in increased secretion of CXCL8 protein] (PMID 18325031)
- the compound binds to and results in decreased activity of CYSLTR1 protein (PMID 17895592, 18037915, 18500362)

Compound: montelukast (MeSH C093875)
